Pathway figure: Expression of MALAT1 is increased in response to inflammatory stimuli in CD11c+ cells of tolerized allograft cardiac tissue
Paper: Long Non-Coding RNAs and the Innate Immune Response. Marina R. Hadjicharalambous, et al. Noncoding RNA. 2019 Jun;5(2):34. PMC6630897, F3
Automatic matches of the figure's words to Homo sapiens gene names (unchecked): IRF6, MPL, CD209, TLR1, TLR2, TLR3, TLR4, TLR5, TLR6, TLR7, TLR8, TLR9, TLR10, IL10, MIR155, RELA, SYT1, GORASP1, WNK1, MALAT1, TAC3

Caption: Expression of MALAT1 is increased in response to inflammatory stimuli in CD11c+ cells of tolerized allograft cardiac tissue. LPS-induced transcription of MALAT1 was shown to be dependent on the p65- associated activation of the NF-κB pathway and to increase secretion of the immunosuppressive cytokine IL-10. DC-SIGN (dendritic cell- specific intercellular adhesion molecule-3 grabbing nonintegrin) was also shown to be controlled by MALAT1 and to act as a miR-155 sponge to maintain the tolerogenic ability of the tDCs (tolerogenic DCs).
